MNXR184266: histone acetyltransferase

Reaction: acetyl-CoA + BCCP-monomers = 2 H(+) + N(6)-acetyl-L-lysine residue + CoA
Mass and charge balanced.
Compounds:
- acetyl-CoA (MNXM1104266; chebi:57288), C23H34N7O17P3S, charge -4, SMILES CC(=O)SCCNC(=O)CCNC(=O)[C@H](O)C(C)(C)COP(=O)([O-])OP(=O)([O-])OC[C@H]1O[C@@H](N2C=NC3=C2N=CN=C3N)[C@H](O)[C@@H]1OP(=O)([O-])[O-]
- BCCP-monomers (MNXM16230; seedM:cpd22422), C6H14N2O*2, charge 2, SMILES [*][NH2+][C@@H](CCCC[NH3+])C([*])=O
- H(+) (MNXM1; mnx:PROTON), H, charge 1, SMILES [H+]
- N(6)-acetyl-L-lysine residue (MNXM726992; chebi:61930), C8H14N2O2*2, charge 0, SMILES [*]N[C@@H](CCCCNC(C)=O)C([*])=O
- CoA (MNXM727276; chebi:57287), C21H32N7O16P3S, charge -4, SMILES CC(C)(COP(=O)([O-])OP(=O)([O-])OC[C@H]1O[C@@H](N2C=NC3=C2N=CN=C3N)[C@H](O)[C@@H]1OP(=O)([O-])[O-])[C@@H](O)C(=O)NCCC(=O)NCCS
EC numbers: 2.3.1.48 (histone acetyltransferase)

The same reaction in each source database:
- ModelSEED rxn41832: Acetyl-CoA + BCCP-monomers = CoA + H+ + Tubulin-acetyl-L-lysine
